Organism: Homo sapiens

Regulation collected from pathway and interaction resources:
- UBE2D1 (Ubiquitin-conjugating enzyme E2 D1) activates [this complex] [SIGNOR; PMID 15531880]
- UBE2D2 (Ubiquitin-conjugating enzyme E2 D2) activates [this complex] [SIGNOR; PMID 15531880]

Intercellular roles and location: intracellular

Target: RNF123+UBAC1
Identifier: complex of Q5XPI4_Q9BSL1